Regulog: MalR - Lactobacillaceae
Species: Lactobacillaceae
Database: RegPrecise 3
Biological process: Maltose utilization; Maltodextrin utilization
Effector: Maltose
Regulator family: LacI
Regulator type: Transcription factor
Regulation mode: repressor
Genomes: Leuconostoc mesenteroides subsp. mesenteroides ATCC 8293 (7 genes); Lactobacillus plantarum WCFS1 (10 genes); Pediococcus pentosaceus ATCC 25745 (3 genes); Lactobacillus fermentum IFO 3956 (3 genes); Lactobacillus salivarius subsp. salivarius UCC118 (4 genes); Lactobacillus brevis ATCC 367 (2 genes); Lactobacillus reuteri JCM 1112 (3 genes)
Most common sites: CAATGTAAACGGTTACAAAA, TTGTGCAAACGCTTCCATTA, TTACGAAAACGCTTGCGAAA, TTGCGAAAGCGTTTGCACAG, TTATGCAATCGCTTGCAATA, TCACGCAAACGCTTGCATAA

Regulated gene orthologs, most conserved first:
- malT (Predicted maltose/maltodextrin permease): 7 of 7 genomes (LEUM_0893, lp_1729, PEPE_0968, LAF_0024, LSL_1282, LVIS_0357, LAR_0051)
- mapA (Maltose phosphorylase (EC 2.4.1.8) / Trehalose phosphorylase (EC 2.4.1.64)): 7 of 7 genomes (LEUM_0894, lp_1730, PEPE_0967, LAF_0025, LSL_1280, LVIS_0358, LAR_0052)
- pgmB (Beta-phosphoglucomutase (EC 5.4.2.6)): 5 of 7 genomes (LEUM_0895, PEPE_0966, LAF_0026, LSL_1279, LAR_0053)
- galM (Aldose 1-epimerase): 3 of 7 genomes (LEUM_0996, lp_1731, LSL_1281)
- malX (Maltose/maltodextrin ABC transporter, substrate-binding protein): 1 of 7 genomes (lp_0175)
- malC (Maltose/maltodextrin ABC transporter, permease protein 1): 1 of 7 genomes (lp_0176)
- malD (Maltose/maltodextrin ABC transporter, permease protein 2): 1 of 7 genomes (lp_0177)
- malA (Maltodextrose utilization protein MalA): 1 of 7 genomes (lp_0178)
- malR (Maltose utilization transcriptional regulator MalR, LacI family): 1 of 7 genomes (lp_0172)
- mdxR (Maltose/maltodextrin utilization transcriptional repressor MdxR, LacI family): 1 of 7 genomes (lp_0173)
- agl1 (Oligo-1,6-glucosidase (EC 3.2.1.10)): 1 of 7 genomes (lp_0174)
